MNXR102781: Phosphatidylinositol 4-phosphate 5-kinase (C18:1,C18:2)

Reaction: 1-Phosphatidyl-1D-myo-inositol 4-phosphate (homo sapiens, C18:1, C18:2) + ATP = Phosphatidylinositol 4,5-bisphosphate (homo sapiens, C18:1, C18:2) + ADP
Not balanced or not checked.
Compounds:
- 1-Phosphatidyl-1D-myo-inositol 4-phosphate (homo sapiens, C18:1, C18:2) (MNXM146437; biggM:pail4p_hs_18_1_18_2)
- ATP (MNXM3; chebi:30616), C10H12N5O13P3, charge -4, SMILES NC1=NC=NC2=C1N=CN2[C@@H]1O[C@H](COP(=O)([O-])OP(=O)([O-])OP(=O)([O-])[O-])[C@@H](O)[C@H]1O
- Phosphatidylinositol 4,5-bisphosphate (homo sapiens, C18:1, C18:2) (MNXM146605; biggM:pail45p_hs_18_1_18_2)
- ADP (MNXM40333; chebi:456216), C10H12N5O10P2, charge -3, SMILES NC1=NC=NC2=C1N=CN2[C@@H]1O[C@H](COP(=O)([O-])OP(=O)([O-])[O-])[C@@H](O)[C@H]1O

The same reaction in each source database:
- BiGG PI4P5K_18_1_18_4 (Phosphatidylinositol 4-phosphate 5-kinase (C18:1,C18:2)): ADP C10H12N5O10P2 + H+ + Phosphatidylinositol 4,5-bisphosphate (homo sapiens, C18:1, C18:2) = ATP C10H12N5O13P3 + 1-Phosphatidyl-1D-myo-inositol 4-phosphate (homo sapiens, C18:1, C18:2)
